Sodium Fluoride
Gallus gallus, Comparative Toxicogenomics Database, MeSH D012969

Sodium Fluoride results in increased phosphorylation of protein:
- ATF4, ATF6, EIF2A, EIF2AK3, ERN1, HSPA5 (PMID 38036095)
- EEF2, EEF2K (PMID 24954634)

Sodium Fluoride results in increased expression of protein:
- CAPN1, NOS2, RIPK3 (PMID 38036095)

Sodium Fluoride results in decreased expression of protein:
- MLKL, RIPK1 (PMID 38036095)

Sodium Fluoride results in increased expression of mRNA:
- MLKL, NOS2 (PMID 38036095)

Sodium Fluoride results in decreased expression of mRNA:
- RIPK1, RIPK3 (PMID 38036095)

Sodium Fluoride results in increased cleavage of protein:
- CASP3 (PMID 38036095)

Effects on cell and tissue processes:
- Sodium Fluoride results in increased calcium ion import, in Embryonic Structures, Cerebellar Cortex, Neuroglia, Cells, Cultured (PMID 24954634)
- Sodium Fluoride results in increased positive regulation of apoptotic process, in Heart (PMID 38036095)
- Sodium Fluoride results in decreased translation, in Embryonic Structures, Cerebellar Cortex, Neuroglia, Cells, Cultured (PMID 24954634)
